Reaction: (R)-carnitine [side 1] + an O-(long-chain-acyl)-L-carnitine [side 2] = (R)-carnitine [side 2] + an O-(long-chain-acyl)-L-carnitine [side 1]
Mass and charge balanced. Transport between compartments.

The same reaction in each source database:
- MetaCyc: an O-(long-chain-acyl)-L-carnitine [outside] + L-carnitine [inside] => an O-(long-chain-acyl)-L-carnitine [inside] + L-carnitine [outside]

Names: Transport of L-carnitine and O-acyl-L-carnitine

Source identifiers: MetaCyc TRANS-RXN-177
MetaNetX MNXR123936
